Possible Homo sapiens genes, matched automatically to the figure's text: MGMT, PTEN, AKT2, AKT3, AKT1

Caption: Schematic diagram showing MGMT suppressed the activity of AKT pathway via up-regulation of PTEN, thus suppressing proliferation and migration / invasion.
Paper: O-6-methylguanine DNA methyltransferase is a favorable biomarker with proliferation suppressive potential in Breast Cancer. Danxia Lin, et al. J Cancer. 2020;11(21):6326-6336. PMC7532496, F6
Pathway figure: Schematic diagram showing MGMT suppressed the activity of AKT pathway via up-regulation of PTEN, thus suppressing proliferation and migration / invasion
